3-methylglutaric acid
Rattus norvegicus, Comparative Toxicogenomics Database, MeSH C033686

3-methylglutaric acid results in increased expression of protein:
- Dnm1l, Gpt, Mfn1, Pparg, Prkaa1 (PMID 32169667)

3-methylglutaric acid results in decreased expression of protein:
- Akt1, Sirt1 (PMID 32169667)

3-methylglutaric acid results in increased activity of protein:
- Cat (PMID 32169667)

3-methylglutaric acid results in decreased activity of protein:
- G6pd (PMID 32169667)

Interactions in context:
- [Bezafibrate co-treated with 3-methylglutaric acid] results in decreased expression of AKT1 protein (PMID 32169667)
- Bezafibrate promotes the reaction [3-methylglutaric acid results in increased activity of CAT protein] (PMID 32169667)
- [Bezafibrate co-treated with 3-methylglutaric acid] results in increased expression of DNM1L protein (PMID 32169667)
- Bezafibrate inhibits the reaction [3-methylglutaric acid results in decreased activity of G6PD protein] (PMID 32169667)
- Bezafibrate inhibits the reaction [3-methylglutaric acid results in increased expression of MFN1 protein] (PMID 32169667)
- Bezafibrate inhibits the reaction [3-methylglutaric acid results in increased expression of PPARG protein] (PMID 32169667)
- Bezafibrate inhibits the reaction [3-methylglutaric acid results in decreased expression of SIRT1 protein] (PMID 32169667)

Effects on cell and tissue processes:
- 3-methylglutaric acid results in decreased cytochrome-c oxidase activity, in Liver, Mitochondria (PMID 32169667)
- [Bezafibrate co-treated with 3-methylglutaric acid] results in decreased cytochrome-c oxidase activity, in Liver, Mitochondria (PMID 32169667)
- 3-methylglutaric acid affects glutathione metabolic process, in Liver (PMID 32169667)
- [3-methylglutaric acid affects glutathione metabolic process] which results in decreased abundance of Glutathione, in Liver (PMID 32169667)
- Bezafibrate inhibits the reaction [[3-methylglutaric acid affects glutathione metabolic process] which results in decreased abundance of Glutathione], in Liver (PMID 32169667)
- 3-methylglutaric acid results in increased glutathione transferase activity, in Liver (PMID 32169667)
- Bezafibrate inhibits the reaction [3-methylglutaric acid results in increased glutathione transferase activity], in Liver (PMID 32169667)
- 3-methylglutaric acid results in increased lipid oxidation, in Liver (PMID 32169667)
- [3-methylglutaric acid results in increased lipid oxidation] which results in increased abundance of Malondialdehyde, in Liver (PMID 32169667)
- Bezafibrate inhibits the reaction [[3-methylglutaric acid results in increased lipid oxidation] which results in increased abundance of Malondialdehyde], in Liver (PMID 32169667)
- 3-methylglutaric acid results in decreased succinate dehydrogenase (ubiquinone) activity, in Liver, Mitochondria (PMID 32169667)
- Bezafibrate inhibits the reaction [3-methylglutaric acid results in decreased succinate dehydrogenase (ubiquinone) activity], in Liver, Mitochondria (PMID 32169667)
- 3-methylglutaric acid results in increased superoxide dismutase activity, in Liver (PMID 32169667)
- Bezafibrate promotes the reaction [3-methylglutaric acid results in increased superoxide dismutase activity], in Liver (PMID 32169667)
